Pathway figure: Recent Advances in Nanomaterials-Based Targeted Drug Delivery for Preclinical Cancer Diagnosis and Therapeutics
Paper: Recent Advances in Nanomaterials-Based Targeted Drug Delivery for Preclinical Cancer Diagnosis and Therapeutics. Harshita Tiwari, et al. Bioengineering (Basel). 2023 Jul;10(7):760. PMC10376516, F4
Automatic matches of the figure's words to Homo sapiens gene names (unchecked): BAX, BID, MTOR

Caption: Mechanism of multidrug resistance and its reversal on treatment with NP-drug conjugates. MDR may occur as a result of reduced binding affinity of receptor with the drug. Hyper-activation of efflux transporters also leads to MDR causing rapid efflux of drug which results in reduced drug uptake and hence less intracellular drug accumulation takes place. MDR may also be caused due to defective apoptotic machinery or due to hypoxia which is responsible for overexpression of Hif-1 gene and Hsp90 gene. Other than this, the expression of tumor suppressor gene (p53) and pro-apoptotic genes (Bax, Bak and Bid) is reduced while the expression of anti-apoptotic genes (Bcl-2, Bcl-xL, Bcl-W) is increased. For MDR reversal, drug-loaded NPs are used that have higher binding affinity with receptors on a cancer cell which facilitates rapid uptake of drugs and its increased intracellular accumulation. The drug is afterwards released in the tumor cell due to low pH at the perinuclear surface which prevents the normal cells from system cytotoxicity, thereby resisting MDR. NP-loaded drug targets the genetic machinery and results in inhibition of Hsp90 gene, which further causes suppression of Hif-1 gene. Furthermore, the released drug also enhances the expression of p53, Bax, Bak, Bid and inhibits the action of Bcl-2, Bcl-xL and Bcl-W genes, which induce apoptotic machinery. The drug also targets P13K/Akt/mTOR pathway and mitochondrial DNA repairing machinery, resulting in mitochondrial DNA damage and release of Cyt-c, thereby inducing apoptosis.
